Organism: Homo sapiens
Source: DisGeNet, disease

Members (39):
- ACSL4, ADORA2A, ALB, BDNF, CADM1, CNR2, CRH, CSF3, DIXDC1, DRD5, FGF2, FGFR1, FTH1, FTL, GHRL, GLO1, GNB1, GSK3A, GSK3B, HTR7, IFNA2, IL6, KCNK2, MIF, MTHFR, NOS1, NPY, NPY1R, NR3C1, POMC, PON1, PTGS2, RELN, S100A10, SELP, SLC6A4, SNAP25, SOD1, TPH2

Category: Depression, Neurotic